Pathway: chitin degradation
Organism: Salmonella paratyphi B (strain ATCC BAA-1250 / SPB7)

Class: Glycan degradation

Member: Chitooligosaccharide deacetylase, gene chbG (SPAB_02023), UniProt A9N261, EC 3.5.1.105
  N,N'-diacetylchitobiose + H2O = N-acetyl-beta-D-glucosaminyl-(1->4)-D-glucosamine + acetate [RHEA:27469]
  diacetylchitobiose-6'-phosphate + H2O = N'-monoacetylchitobiose-6'-phosphate + acetate [RHEA:35083]
  Cofactors: Mg(2+)
  Location: Cytoplasm
  Function: Involved in the degradation of chitin. ChbG is essential for growth on the acetylated chitooligosaccharides chitobiose and chitotriose but is dispensable for growth on cellobiose and chitosan dimer, the deacetylated form of chitobiose. Deacetylation of chitobiose-6-P and chitotriose-6-P is necessary for both the activation of the chb promoter by the regulatory protein ChbR and the hydrolysis of phosphorylated beta-glucosides by the phospho-beta-glucosidase ChbF. Catalyzes the removal of only one acetyl group from chitobiose-6-P to yield monoacetylchitobiose-6-P, the inducer of ChbR and the substrate of ChbF.
  Evidence for the pathway: by sequence model
